Organism: Bacillus subtilis 168
Source: DBTBS 4.1

Genes
Genes Synonyms Direction Genome position Function COG ID
hxlA yckG - 375166..375798 COG0269G
hxlB yckF - 374603..375160 COG0794M

Operon evidence: Northern blotting (1.3 kb transcript found with hxlB probe; 1.5 kb transcript found with hxlA probe; 1.2 kb transcript from Nguhen TT, et al. (2009)))
Reference: Nguyen TT, et al. (2009), Yasueda H, et al. (1999), Hanlon DW, et al. (1994), BSORF

Promoters

Binding factor Regulation Location Absolute position Binding seq.(cis-element) Experimental evidence
HxlR Positive ND 1891808..1891840 CACCTATTAGTTTGTTGTTTAAACAAACTAACT Yasueda H, et al. (1999): NMR, GS

Terminator

Terminator sequence Absolute position Position from stop codon Free energy [kcal/mol] Downstream of
CACAACCGGCCTGAAGATCAGGCCGGTTTTATTTTTTCTAA
     >>>>>>>>>   <<<<<<<<<
374572..374592
11..31
-19.3
hxlB

Regulated operon: hxlAB
